Carbon fixation pathways in prokaryotes in Rickettsia helvetica
Subsystem of Lesiczka2024 - Genome-scale metabolic model of Rickettsia helvetica (BioModels MODEL2404170002), a genome-scale metabolic model of Rickettsia helvetica. It holds 18 reactions and 16 genes.
The model assigns no subsystems; reactions are grouped by the KEGG pathway of their KEGG reaction, so a group may be only a fragment of its pathway.

reaction | equation | compartment | EC | gene rule | PMID
Acetyl-CoA C-acetyltransferase | 2 Acetyl-CoA ⇌ Acetoacetyl-CoA + CoA | cytosol | 2.3.1.9 | Ir9_Rh_00257 or Ir9_Rh_00258 | -
3 hydroxyacyl CoA dehydrogenase  acetoacetyl CoA | Acetoacetyl-CoA + H+ + NADH ⇌ S 3 Hydroxybutyryl CoA + NAD+ | cytosol | 1.1.1.35 | Ir9_Rh_01521 | -
3 hydroxyacyl CoA dehydratase  3 hydroxybutanoyl CoA | S 3 Hydroxybutyryl CoA ⇌ Crotonoyl-CoA + H2O | cytosol | 4.2.1.150, 4.2.1.17, 4.2.1.55 | - | -
Acetyl-CoA carboxylase | Acetyl-CoA + ATP + Bicarbonate → ADP + H+ + Malonyl CoA + Phosphate | cytosol | 6.4.1.2 | Ir9_Rh_01315 | -
Acetate kinase | Acetate + ATP ⇌ Acetyl phosphate + ADP | cytosol | 2.7.2.1, 2.7.2.15 | Ir9_Rh_00710 | -
Phosphotransacetylase | Acetyl-CoA + Phosphate ⇌ Acetyl phosphate + CoA | cytosol | 2.3.1.8 | Ir9_Rh_00709 | -
Aconitase (half-reaction A, Citrate hydro-lyase) | Citrate ⇌ Cis-Aconitate + H2O | cytosol | 4.2.1.3 | Ir9_Rh_00351 | -
Aconitase (half-reaction B, Isocitrate hydro-lyase) | Cis-Aconitate + H2O ⇌ Isocitrate | cytosol | 4.2.1.3 | Ir9_Rh_00351 | -
Isocitrate dehydrogenase (NADP) | Isocitrate + NADP+ ⇌ 2-Oxoglutarate + CO2 + NADPH | cytosol | 1.1.1.42 | Ir9_Rh_00937 | -
Formate-tetrahydrofolate ligase | ATP + Formate + 5,6,7,8-Tetrahydrofolate → 10-Formyltetrahydrofolate + ADP + Phosphate | cytosol | 6.3.4.3 | Ir9_Rh_01272 | -
Methenyltetrahydrofolate cyclohydrolase | H2O + 5,10-Methenyltetrahydrofolate ⇌ 10-Formyltetrahydrofolate + H+ | cytosol | 1.5.1.15, 3.5.4.9 | Ir9_Rh_01272 | -
Fumarase | Fumarate + H2O ⇌ L-Malate | cytosol | 4.2.1.2 | Ir9_Rh_00109 | -
Malate dehydrogenase | L-Malate + NAD+ ⇌ H+ + NADH + Oxaloacetate | cytosol | 1.1.1.299, 1.1.1.37 | Ir9_Rh_01136 | -
Methylenetetrahydrofolate dehydrogenase (NADP) | 5,10-Methylenetetrahydrofolate + NADP+ ⇌ 5,10-Methenyltetrahydrofolate + NADPH | cytosol | 1.5.1.5 | Ir9_Rh_01272 | -
Pyruvate,phosphate dikinase. | ATP + Phosphate + Pyruvate → AMP + H+ + Phosphoenolpyruvate + Diphosphate | cytosol | 2.7.9.1 | Ir9_Rh_01308 | -
Succinate dehydrogenase | FADH2 + Fumarate → FAD + Succinate | cytosol | 1.3.5.1 | Ir9_Rh_00726 | -
Succinyl-CoA synthetase (ADP-forming) | ATP + CoA + Succinate ⇌ ADP + Phosphate + Succinyl-CoA | cytosol | 6.2.1.5 | Ir9_Rh_01223 or (Ir9_Rh_01223 and Ir9_Rh_01224) | -
Succinyl-coA reductase (NADPH) | H+ + NADPH + Succinyl-CoA ⇌ CoA + NADP+ + Succinic semialdehyde | cytosol | 1.2.1.76 | Ir9_Rh_01249 | -